Organism: Mus musculus
Source: CORUM 5.0

Subunits:
- Hoxa9
- Pbx1

Complex: Hoxa9-Pbx1 complex